Glycerolipid metabolism in Bos taurus (Bovine)

Class: Lipid metabolism

Member: Diacylglycerol O-acyltransferase 1, gene DGAT1, UniProt Q8MK44, EC 2.3.1.20, 2.3.1.76
  an acyl-CoA + a 1,2-diacyl-sn-glycerol => a triacyl-sn-glycerol + CoA [RHEA:10868] PMID:18704537
  all-trans-retinol + an acyl-CoA => an all-trans-retinyl ester + CoA [RHEA:11488]
  2-(9Z-octadecenoyl)-glycerol + (9Z)-octadecenoyl-CoA => 1,2-di-(9Z-octadecenoyl)-sn-glycerol + CoA [RHEA:37911]
  1,2-di-(9Z-octadecenoyl)-sn-glycerol + (9Z)-octadecenoyl-CoA => 1,2,3-tri-(9Z-octadecenoyl)-glycerol + CoA [RHEA:38219]
  all-trans-retinol + hexadecanoyl-CoA => all-trans-retinyl hexadecanoate + CoA [RHEA:38175]
  1-O-(9Z-octadecenyl)-glycerol + (9Z)-octadecenoyl-CoA => 1-O-(9Z-octadecyl)-3-(9Z-octadecenoyl)-glycerol + CoA [RHEA:55340]
  1-O-(9Z-octadecyl)-3-(9Z-octadecenoyl)-glycerol + (9Z)-octadecenoyl-CoA => 1-O-(9Z-octadecenyl)-2,3-di-(9Z-octadecenoyl)glycerol + CoA [RHEA:55344]
  1-(9Z-octadecenoyl)-glycerol + (9Z)-octadecenoyl-CoA => 1,2-di-(9Z-octadecenoyl)-glycerol + CoA [RHEA:37915]
  1,2-di-(9Z-octadecenoyl)-glycerol + (9Z)-octadecenoate + H(+) => 1,2,3-tri-(9Z-octadecenoyl)-glycerol + H2O [RHEA:38379]
  1-octadecanoyl-2-(5Z,8Z,11Z,14Z-eicosatetraenoyl)-sn-glycerol + (9Z)-octadecenoyl-CoA => 1-octadecanoyl-2-(5Z,8Z,11Z,14Z)-eicosatetraenoyl-3-(9Z)-octadecenoyl-sn-glycerol + CoA [RHEA:38307]
  hexadecane-1,2-diol + 2 hexadecanoyl-CoA => 1,2-O,O-dihexadecanoyl-1,2-hexadecanediol + 2 CoA [RHEA:38211]
  hexadecane-1,2-diol + hexadecanoyl-CoA => 2-hydroxyhexadecyl hexadecanoate + CoA [RHEA:38171]
  2-(9Z-octadecenoyl)-glycerol + hexadecanoyl-CoA => 1-hexadecanoyl-2-(9Z-octadecenoyl)-sn-glycerol + CoA [RHEA:38071]
  1,2-di-(9Z-octadecenoyl)-sn-glycerol + hexadecanoyl-CoA => 1,2-di-(9Z)-octadecenoyl-3-hexadecanoyl-sn-glycerol + CoA [RHEA:38163]
  hexadecan-1-ol + hexadecanoyl-CoA => hexadecyl hexadecanoate + CoA [RHEA:38167]
  13-cis-retinol + hexadecanoyl-CoA => 13-cis-retinyl hexadecanoate + CoA [RHEA:55296]
  1,3-di-(9Z-octadecenoyl)-glycerol + (9Z)-octadecenoyl-CoA => 1,2,3-tri-(9Z-octadecenoyl)-glycerol + CoA [RHEA:38435]
  2,3-di-(9Z)-octadecenoyl-sn-glycerol + (9Z)-octadecenoyl-CoA => 1,2,3-tri-(9Z-octadecenoyl)-glycerol + CoA [RHEA:38439]
  Location: Endoplasmic reticulum membrane; Multi-pass membrane protein
  Function: Catalyzes the terminal and only committed step in triacylglycerol synthesis by using diacylglycerol and fatty acyl CoA as substrates (PubMed:18704537). Highly expressed in epithelial cells of the small intestine and its activity is essential for the absorption of dietary fats. In liver, plays a role in esterifying exogenous fatty acids to glycerol, and is required to synthesize fat for storage (By similarity). Also present in female mammary glands, where it produces fat in the milk (PubMed:15342525, PubMed:18704537). May be involved in VLDL (very low density lipoprotein) assembly (By similarity). In contrast to DGAT2 it is not essential for survival (By similarity). Functions as the major acyl-CoA retinol acyltransferase (ARAT) in the skin, where it acts to maintain retinoid homeostasis and prevent retinoid toxicity leading to skin and hair disorders (By similarity). Exhibits additional acyltransferase activities, includin acyl CoA:monoacylglycerol acyltransferase (MGAT), wax monoester and wax diester synthases (By similarity). Also able to use 1-monoalkylglycerol (1-MAkG) as an acyl acceptor for the synthesis of monoalkyl-monoacylglycerol (MAMAG) (By similarity).
Member: Diacylglycerol kinase alpha, gene DGKA, UniProt A0JN54, EC 2.7.1.107, 2.7.1.93
  a 1,2-diacyl-sn-glycerol + ATP => a 1,2-diacyl-sn-glycero-3-phosphate + ADP + H(+) [RHEA:10272]
  a 1-O-alkyl-sn-glycerol + ATP => a 1-O-alkyl-sn-glycero-3-phosphate + ADP + H(+) [RHEA:16937]
  1-O-alkyl-2-acyl-sn-glycerol + ATP => 1-O-alkyl-2-acyl-sn-glycero-3-phosphate + ADP + H(+) [RHEA:44072]
  1,2-dihexadecanoyl-sn-glycerol + ATP => 1,2-dihexadecanoyl-sn-glycero-3-phosphate + ADP + H(+) [RHEA:63324]
  1-hexadecanoyl-2-(9Z-octadecenoyl)-sn-glycerol + ATP => 1-hexadecanoyl-2-(9Z-octadecenoyl)-sn-glycero-3-phosphate + ADP + H(+) [RHEA:43416]
  2-(9Z-octadecenoyl)-glycerol + ATP => 2-(9Z-octadecenoyl)-sn-glycero-3-phosphate + ADP + H(+) [RHEA:63328]
  1,2-di-(9Z-octadecenoyl)-sn-glycerol + ATP => 1,2-di-(9Z-octadecenoyl)-sn-glycero-3-phosphate + ADP + H(+) [RHEA:40327]
  1-octadecanoyl-2-(5Z,8Z,11Z,14Z-eicosatetraenoyl)-sn-glycerol + ATP => 1-octadecanoyl-2-(5Z,8Z,11Z,14Z-eicosatetraenoyl)-sn-glycero-3-phosphate + ADP + H(+) [RHEA:40323]
  1,2-didecanoyl-sn-glycerol + ATP => 1,2-didecanoyl-sn-glycero-3-phosphate + ADP + H(+) [RHEA:43428]
  1-O-hexadecyl-2-acetyl-sn-glycerol + ATP => 1-O-hexadecyl-2-acetyl-sn-glycero-3-phosphate + ADP + H(+) [RHEA:41676]
  1-O-hexadecyl-2-(5Z,8Z,11Z,14Z-eicosatetraenoyl)-sn-glycerol + ATP => 1-O-hexadecyl-2-(5Z,8Z,11Z,14Z-eicosatetraenoyl)-sn-glycero-3-phosphate + ADP + H(+) [RHEA:40403]
  1-O-hexadecyl-2-(9Z-octadecenoyl)-sn-glycerol + ATP => 1-O-hexadecyl-2-(9Z-octadecenoyl)-sn-glycero-3-phosphate + ADP + H(+) [RHEA:40407]
  1-O-hexadecyl-sn-glycerol + ATP => 1-O-hexadecyl-sn-glycero-3-phosphate + ADP + H(+) [RHEA:41672]
  Regulation: Stimulated by calcium and phosphatidylserine.
  Location: Cytoplasm, cytosol
  Evidence for the pathway: by similarity
